Pathway figure: Pllans–II Induces Cell Death in Cervical Cancer Squamous Epithelial Cells via Unfolded Protein Accumulation and Endoplasmic Reticulum Stress
Paper: Pllans–II Induces Cell Death in Cervical Cancer Squamous Epithelial Cells via Unfolded Protein Accumulation and Endoplasmic Reticulum Stress. Alejandro Montoya-Gómez, et al. Molecules. 2022 Oct;27(19):6491. PMC9573087, F4

Caption: Representative model of antitumoral effects of Pllans–II on Ca Ski cells. The left part represents normal processes in untreated Ca Ski cells, where the ECM anchoring processes, the unfolded protein response (UPR), and the ER–associated protein degradation system (ERAD), develop in the endoplasmic reticulum, keeping the cells viable. The right part represents the possible effect of Pllans–II on cervical tumor cells. Pllans–II interferes initially with the binding of integrins to the ECM, which would affect cell adhesion and migration. In addition, this interaction could interfere with signaling pathways in the cell and modify the expression profile of genes related to UPR, mitochondrial permeabilization, and the ERAD pathway, which is usually responsible for the clearance of misfolded/unfolded proteins in ER. These effects would generate an increase in the stress on the endoplasmic reticulum in treated Ca Ski cells and not resolve it, leading to arrest in the cell cycle and apoptosis. Red arrows mean up–regulation, and green arrows mean down–regulation.
